Phosphatidylglycerol + Glc2-DAG <=> 1,2-Diacyl-sn-glycerol + GroP-Glc2DAG
KEGG reaction R12900

## Equation
Phosphatidylglycerol + Glc2-DAG <=> 1,2-Diacyl-sn-glycerol + GroP-Glc2DAG

## Compounds
- Phosphatidylglycerol (C00344, C8H13O10PR2)
- 1,2-Diacyl-sn-glycerol (C00641, C5H6O5R2)

## Pathways
- Teichoic acid biosynthesis (map00552)

## Enzymes
- phosphatidylglycerol---membrane-oligosaccharide glycerophosphotransferase (EC 2.7.8.20)

## Orthologs
- lipoteichoic acid synthase (ltaS, K19005)

## Comment
- Same as: R05081
